# BRL2, serine/threonine-protein kinase BRI1-like 2 (Arabidopsis thaliana)

Lipid-related gene in the LIPID MAPS Proteome Database (LMP011270). Gene ID 814726. UniProt Q9ZPS9.

Synonyms: BRI1-like 2; BRL2; F14H20.2; F14H20_2; VASCULAR HIGHWAY 1; VH1
Summary: Encodes a leucine rich repeat receptor kinase and associated with provascular/procambial cells. Similar to BRI, brassinosteroid receptor protein.
GO function: ATP binding (IEA); protein serine/threonine kinase activity (IEA)
GO component: integral component of membrane (IEA)
Domains: Concanavalin A-like lectin/glucanase domain; Leucine-rich repeat; Leucine-rich repeat-containing N-terminal, type 2; Protein kinase domain; Protein kinase, ATP binding site; Protein kinase-like domain; Serine/threonine-protein kinase, active site